EC 3.1.1.100: chlorophyllide a hydrolase (BRENDA)
KEGG pathways: Biosynthesis of secondary metabolites; Porphyrin metabolism
MetaCyc pathways: bacteriochlorophyll c biosynthesis; bacteriochlorophyll d biosynthesis; bacteriochlorophyll e biosynthesis

Protein in Chlorobaculum tepidum: CT1077 (Q8KDH3) [Liu 2011]; studied in [Teramura 2018]
Natural substrates and products in Chlorobaculum tepidum: chlorophyllide a + H2O -> 8-ethyl-12-methyl-3-vinyl-bacteriochlorophyllide d + methanol + CO2 [Liu 2011]; bacteriochlorophyll c + H2O -> 8-ethyl-12-methyl-3-vinyl-bacteriochlorophyllide d + methanol + CO2 (BciC demethoxycarbonylase removes the C13(2)-methoxycarbonyl group to facilitate the self-aggregation of BChl c) [Teramura 2018]
Substrates and products in Chlorobaculum tepidum: 3,8-divinyl-chlorophyllide a + H2O -> 3,8-divinyl-bacteriochlorophyllide d + methanol + CO2 [Teramura 2018]; 3-(1-hydroxyethyl)-chlorophyllide a + H2O -> 3-(1-hydroxyethyl)-pyrochlorophyllide a + methanol + CO2 [Teramura 2018]; 3-acetyl-chlorophyllide a + H2O -> 3-acetyl-pyrochlorophyllide a + methanol + CO2 [Teramura 2018]; 3-vinyl-bacteriochlorophyllide a + H2O -> 3-vinyl-pyrobacteriochlorophyllide a + methanol + CO2 [Teramura 2018]; bacteriochlorophyllide a + H2O -> pyrobacteriochlorophyllide a + methanol + CO2 [Teramura 2018]; chlorophyllide a + H2O -> 8-ethyl-12-methyl-3-vinyl-bacteriochlorophyllide d + methanol + CO2 (BciC demethoxycarbonylase removes the C13(2)-methoxycarbonyl group to facilitate the self-aggregation of BChl c. The substrate specificity of BciC is measurably affected by structural changes on the A/B rings including the bacteriochlorin pi-systems. Moreover, BciC shows its activity on a Zn-chelated chlorophyll derivative. On the contrary, BciC recognizes structural modifications on the D/E rings, including porphyrin pigments, which resulted in the significant decrease in the enzymatic activity) [Teramura 2018]; chlorophyllide b + H2O -> pyrochlorophyllide b + methanol + CO2 [Teramura 2018]; chlorophyllide d + H2O -> pyrochlorophyllide d + methanol + CO2 [Teramura 2018]; Zn-pheophorbide a + H2O -> Zn-pyropheophorbide a + methanol + CO2 [Teramura 2018]
Function in Chlorobaculum tepidum: physiological function (a gene CT1077 deletion mutant is unable to synthesize bacteriochlorophyll BChl c but still synthesizes BChl a and Chl a. The deletion mutant accumulates large amounts of various (bacterio)pheophorbides, all of which still have C-132-methylcarboxyl groups. The mutant grows 10fold slower than the wild-type at the lowest light intensity applied but only grows 2fold slower at the highest light intensity) [Liu 2011]
pH optimum in Chlorobaculum tepidum: 7 (assay at) [Teramura 2018]
Temperature optimum in Chlorobaculum tepidum: 45 °C (assay at) [Teramura 2018]
Application in Chlorobaculum tepidum: synthesis (the utilization of BciC provides mild conditions (45°C, 10 min) that may be useful for the in vitro preparation of various chemically (un)stable chlorophyllous pigments) [Teramura 2018]
Names used in Chlorobaculum tepidum: bciC [Liu 2011]; CT1077 [Liu 2011]; BciC demethoxycarbonylase [Teramura 2018]; BciC enzyme [Teramura 2018]

Protein in Chlorobaculum tepidum DSM 12025: CT1077 (Q8KDH3) [Liu 2011]
Natural substrates and products in Chlorobaculum tepidum DSM 12025: chlorophyllide a + H2O -> 8-ethyl-12-methyl-3-vinyl-bacteriochlorophyllide d + methanol + CO2 [Liu 2011]

References:
[Liu 2011] Liu, Z.; Bryant, D.A. Identification of a gene essential for the first committed step in the biosynthesis of bacteriochlorophyll c (2011), J. Biol. Chem., 286, 22393-22402.
[Teramura 2018] Teramura, M.; Harada, J.; Tamiaki, H. In vitro demethoxycarbonylation of various chlorophyll analogs by a BciC enzyme (2018), Photosynth. Res., 139, 163-171 .